EC 3.4.26.1: CaaX prenyl protease (BRENDA)

Dolence, J.M.; Steward, L.E.; Dolence, E.K.; Wong, D.H.; Poulter, C.D. Studies with Recombinant Saccharomyces cerevisiae CaaX Prenyl Protease Rce1p (2000), Biochemistry, 39, 4096-4104.
Organisms: Saccharomyces cerevisiae
Protein: RCE1 (Q03530) (ABY53)
Substrates and products: 1-N-biotinyl-(13-N-succinimidyl-(S-farnesyl-L-cysteinyl)-L-valinyl-L-isoleucinyl-[14C]-L-alanine)-4,7,10-trioxatridecanediamine + H2O -> ?; dansyl-G(farnesyl)CIIL+ H2O -> ? (6% activity compared to dansyl-WDPA(farnesyl)CVIA); dansyl-G(farnesyl)CIIS + H2O -> ? (13% activity compared to dansyl-WDPA(farnesyl)CVIA); dansyl-G(geranylgeranyl)CIIL+ H2O -> ? (less than 1% activity compared to dansyl-WDPA(farnesyl)CVIA); dansyl-G(geranylgeranyl)CIIS + H2O -> ? (less than 1% activity compared to dansyl-WDPA(farnesyl)CVIA); dansyl-GLP(farnesyl)CVVM + H2O -> ? (13% activity compared to dansyl-WDPA(farnesyl)CVIA); dansyl-GLP(geranylgeranyl)CVVM + H2O -> ? (13% activity compared to dansyl-WDPA(farnesyl)CVIA); dansyl-KTK(farnesyl)CVIM + H2O -> ? (25% activity compared to dansyl-WDPA(farnesyl)CVIA); dansyl-KTK(geranylgeranyl)CVIM + H2O -> ? (2% activity compared to dansyl-WDPA(farnesyl)CVIA); dansyl-SAK(farnesyl)CVLS + H2O -> ? (12% activity compared to dansyl-WDPA(farnesyl)CVIA); dansyl-SAK(geranylgeranyl)CVLS + H2O -> ? (less than 1% activity compared to dansyl-WDPA(farnesyl)CVIA); dansyl-WDPA(farnesyl)CVIA + H2O -> ? (100% activity); dansyl-WDPA(geranylgeranyl)CVIA + H2O -> ? (12% activity compared to dansyl-WDPA(farnesyl)CVIA)
Inhibitors (-): Co2+ (52% residual activity at 0.087 mM); Cu2+ (3% residual activity at 0.087 mM); dansyl-G(farnesyl)CIIL (53% inhibition at 0.05 mM); dansyl-G(farnesyl)CIIS; dansyl-G(geranylgeranyl)CIIL (67% inhibition at 0.05 mM); dansyl-G(geranylgeranyl)CIIS; dansyl-GLP(farnesyl)CVVM; dansyl-GLP(geranylgeranyl)CVVM; dansyl-KTK(farnesyl)CVIM; dansyl-KTK(geranylgeranyl)CVIM; dansyl-SAK(farnesyl)CVLS; dansyl-SAK(geranylgeranyl)CVLS (41% inhibition at 0.05 mM); dansyl-WDPA(farnesyl)CVIA; dansyl-WDPA(geranylgeranyl)CVIA; Fe2+ (72% residual activity at 0.087 mM); methanesulfonic acid (1% residual activity at 0.022 mM); methyl methanethiosulfonate (60% residual activity at 0.05 mM); EDTA, EGTA, tetrakis-(2-pyridylmethyl)ethylenediamine, bestatin, antipain, chymostatin, pepstatin A, leupeptin, E64, and phenylmethylsulfonyl fluoride have no effect on the enzyme activity; N-acetyl-S-farnesyl-L-cysteine chloromethyl ketone; N-acetyl-S-farnesyl-L-cysteine diazomethyl ketone; Ni2+ (52% residual activity at 0.087 mM); o-phenanthroline (46% residual activity at 5 mM); p-phenanthroline (70% residual activity at 5 mM); poly(methylhydrosiloxane) (1% residual activity at 0.022 mM); polyhexamethylenbiguanide (1% residual activity at 0.022 mM); tosyl-L-lysine chloromethyl ketone (68% residual activity at 0.3 mM, 54% residual activity at 1 mM); tosyl-L-phenylalanine chloromethyl ketone (6% residual activity at 0.3 mM); Zn2+ (1% residual activity at 0.087 mM)
IC50: 0.001 mM for poly(methylhydrosiloxane) (at pH 7.4 and 37°C); 0.0015 mM for dansyl-KTK(farnesyl)CVIM (at pH 7.4 and 37°C); 0.0018 mM for dansyl-WDPA(geranylgeranyl)CVIA (at pH 7.4 and 37°C); 0.002 mM for N-acetyl-S-farnesyl-L-cysteine chloromethyl ketone (at pH 7.4 and 37°C); 0.0023 mM for dansyl-KTK(geranylgeranyl)CVIM (at pH 7.4 and 37°C); 0.0031 mM for dansyl-GLP(farnesyl)CVVM (at pH 7.4 and 37°C); 0.0053 mM for dansyl-SAK(farnesyl)CVLS (at pH 7.4 and 37°C); 0.0057 mM for dansyl-G(geranylgeranyl)CIIS (at pH 7.4 and 37°C); 0.0062 mM for dansyl-WDPA(farnesyl)CVIA (at pH 7.4 and 37°C); 0.0081 mM for dansyl-G(farnesyl)CIIS (at pH 7.4 and 37°C); 0.0095 mM for dansyl-GLP(geranylgeranyl)CVVM (at pH 7.4 and 37°C); 0.0116 mM for Zn2+ (at pH 7.4 and 37°C); 0.0152 mM for N-acetyl-S-farnesyl-L-cysteine diazomethyl ketone (at pH 7.4 and 37°C); 0.035 mM for tosyl-L-phenylalanine chloromethyl ketone (at pH 7.4 and 37°C)
Specific activity: 0.0009 µmol/min/mg (mutant enzyme H197A, with 1-N-biotinyl-(13-N-succinimidyl-(S-farnesyl-L-cysteinyl)-Lvalinyl-L-isoleucinyl-[14C]-L-alanine)-4,7,10-trioxatridecanediamine as substrate, at pH 7.4 and 37°C); 0.0055 µmol/min/mg (mutant enzyme H196A, with 1-N-biotinyl-(13-N-succinimidyl-(S-farnesyl-L-cysteinyl)-Lvalinyl-L-isoleucinyl-[14C]-L-alanine)-4,7,10-trioxatridecanediamine as substrate, at pH 7.4 and 37°C); 0.011 µmol/min/mg (wild type enzyme, with 1-N-biotinyl-(13-N-succinimidyl-(S-farnesyl-L-cysteinyl)-L-valinyl-L-isoleucinyl-[14C]-L-alanine)-4,7,10-trioxatridecanediamine as substrate, at pH 7.4 and 37°C)
Variants: C251A (inactive); E156A (inactive); H194A (inactive); H196A (the mutant shows 50% activity compared to the wild type enzyme); H197A (the mutant shows 8% activity compared to the wild type enzyme); H248A (inactive)
Names used: CaaX prenyl protease; Rce1p